Pathway figure: Coordinated regulation of p53, target of rapamycin (TOR), and insulin/insulin-like growth factor 1 (IGF-1) pathways
Paper: The Regulation of Aging and Longevity. Zhaohui Feng, et al. Genes Cancer. 2011 Apr;2(4):443-452. PMC3135645, F1
Automatic matches of the figure's words to Homo sapiens gene names (unchecked): IGF1, PTEN, PDK1, RHEB, MDM2
Automatic matches of the figure's words to Mus musculus gene names (unchecked): tor, Pten, Pdk1, Rheb, Mdm2

Caption: The coordinated regulation of p53, target of rapamycin (TOR), and insulin/insulin-like growth factor 1 (IGF-1) pathways. The p53, TOR, and insulin/IGF-1 pathways are three important pathways that regulate aging and longevity. The decreased TOR and insulin/IGF-1 signaling promotes longevity. p53 down-regulates the insulin/IGF-1 and TOR pathways through its transcriptional induction of its target genes, including IGF-BP3, PTEN, TSC2, AMPK β1, sestrin 1/2, and REDD1. AKT-MDM2-p53 forms a negative feedback loop to negatively regulate p53, whereas p53-PTEN-AKT-MDM2 forms a positive loop to positively regulate p53. The insulin/IGF-1 pathway interacts with the TOR pathway through the regulation of TSC2 by AKT.
